UGT1A9 (Homo sapiens): relations recorded in Comparative Toxicogenomics Database
Gene-to-gene relations here were derived automatically, often by joining two papers through a shared chemical. They need not mean that one gene acts on the other.

UGT1A9 catalyses a step that follows the step catalysed by ACHE [PMID 12920162, 30080993]; AKR1C3 [PMID 15472229, 19010312, 20036328]; BCHE [PMID 12920162, 30080993]; CES2 [PMID 8930175, 12920162]; CGB3 [PMID 15472229, 22429990]; CGB5 [PMID 15472229, 22429990]; CGB8 [PMID 15472229, 22429990]; CYP19A1 [PMID 9435150, 15472229, 16024248, 16030167, 16054388, 16569475 and 3 more]; CYP1A1 [PMID 11375903, 15310245, 15986396, 16023900, 16167840, 17279779 and 2 more]; CYP1A2 [PMID 9241656, 11375903, 12401345, 15044611, 15155549, 15155557 and 19 more]; CYP1B1 [PMID 11375903, 14557274, 15310245, 15986396, 17279779, 19666078]; CYP2A6 [PMID 10616189, 10999944, 11259349, 11353760, 11376561, 11393269 and 24 more]; CYP2B6 [PMID 9241656, 12488541, 15155549, 16141602, 23850985, 24854283 and 1 more]; CYP2C19 [PMID 9241656, 9714305, 11375903, 15155549, 15310245, 15472229 and 2 more]; CYP2D6 [PMID 12920162, 15625333, 16595712, 21241245]; CYP2E1 [PMID 9241656, 15155549]; CYP3A4 [PMID 19487251, 24854283, 29698620, 31299240]; FSHB [PMID 15472229, 17028438, 18535249, 29273543]; HSD17B1 [PMID 15472229, 16054388, 18855374]; HSD17B12 [PMID 15472229, 16166196, 17280614, 17641292]; HSD17B2 [PMID 15472229, 16054388]; HSD17B4 [PMID 15472229, 16054388]; HSD17B7 [PMID 15472229, 16054388]; IGF2 [PMID 15472229, 24055520]; SLC22A1 [PMID 14557274, 24947867].
UGT1A9 catalyses a step that follows the step catalysed by SLC22A11 [PMID 12388633, 15535975, 15843492]; SLC22A6 [PMID 12388633, 14557274, 15535975, 15843492, 15988124, 21244849]; SLC22A8 [PMID 14557274, 21244849]; SLC22A9 [PMID 12388633, 15535975, 15843492]; SLCO1A2 [PMID 14557274, 24947867]; SLCO1B1 [PMID 14557274, 16534140, 24947867, 31299240]; SLCO1B3 [PMID 14557274, 16534140, 24947867, 31299240]; SLCO2A1 [PMID 14557274, 24947867]; SLCO2B1 [PMID 14557274, 24947867]; SLCO5A1 [PMID 14557274, 24947867]; TGFB1 [PMID 15472229, 18635743]; TNF [PMID 15472229, 16030167].
UGT1A9 changes the state of PARP1 [PMID 24784839].
UGT1A9 controls consumption of (-)-cotinine [PMID 16141602]; (S)-naringenin [PMID 14557274, 18816295]; 1-Hydroxypyrene [PMID 15802387]; 1-naphthol [PMID 15044611, 18816295]; 11-hydroxy-Delta(9)-tetrahydrocannabinol [PMID 30191314]; 17beta-estradiol [PMID 15472229]; 2',4,4',6'-tetrahydroxychalcone [PMID 14557274]; 2',5'-Dihydroxychalcone [PMID 14557274]; 2,3,7,8-tetrachlorodibenzodioxine [PMID 15258113]; 2-acetamidofluorene [PMID 11375903]; 2-hydroxyestrone [PMID 15117964]; 2-methoxy-17beta-estradiol [PMID 15117964]; 4,4'-sulfonyldiphenol [PMID 25547628]; 4-(N-nitrosomethylamino)-1-(3-pyridyl)butan-1-one [PMID 31307193]; 4-(methylnitrosamino)-1-(3-pyridyl)-1-butanol [PMID 11038164, 26452127]; 4-[(1E)-1,2-diphenylbut-1-en-1-yl]phenol [PMID 29285606]; 4-hydroxyestrone [PMID 15117964]; 4-hydroxyphenytoin [PMID 15855726]; 4-methylumbelliferone [PMID 15378558, 15802387, 16023900, 31812603, 33290829]; 4-nitrophenol [PMID 15044611, 15802387]; Aloe emodin [PMID 24854283]; Bropirimine [PMID 14555337]; Grepafloxacin [PMID 15769885]; Muraglitazar [PMID 17898154]; N-hydroxy-PhIP [PMID 11375903, 15310245, 15986396].
UGT1A9 controls consumption of Nicotine [PMID 14570768, 16141602]; Resveratrol [PMID 17991766, 23965644]; Sitafloxacin [PMID 15769885]; Thymol [PMID 14557274]; alizarin [PMID 14557274]; anthraflavic acid [PMID 14557274]; anthrarobin [PMID 14557274]; apigenin [PMID 14557274]; arachidonic acid [PMID 15231852]; benzo[a]pyrene [PMID 14557274]; bergomottin [PMID 14557274]; bexagliflozin [PMID 36867399]; biochanin A [PMID 14557274]; biphenyl-4-amine [PMID 15840509]; bisphenol A [PMID 18990428, 26999266]; calycosin [PMID 25044472]; capsaicin [PMID 14557274]; chrysin [PMID 10950852, 14557274]; chrysophanol [PMID 24854283]; coumestrol [PMID 14557274]; curcumin [PMID 14557274]; daidzein [PMID 14557274]; dibenzo[a,l]pyrene [PMID 21780761]; diclofenac [PMID 15988124]; emodin [PMID 14557274, 24854283].
UGT1A9 controls consumption of entacapone [PMID 15044611, 15802387, 16344532]; equol [PMID 14557274]; estrone [PMID 15472229]; ethanol [PMID 32283135]; etodolac [PMID 15535975]; eugenol [PMID 14557274]; farnesol [PMID 15320866]; fisetin [PMID 14557274]; flurbiprofen [PMID 15843492]; formononetin [PMID 14557274]; galangin [PMID 14557274]; genistein [PMID 14557274, 15988124]; glabridin [PMID 25765239]; ibuprofen [PMID 15843492]; indometacin [PMID 15843492]; irinotecan [PMID 15833930, 17898154, 35930428]; isoliquiritigenin [PMID 14557274]; kaempferol [PMID 14557274]; ketoprofen [PMID 15535975, 15843492]; laropiprant [PMID 17132765]; lorcaserin [PMID 22259019]; masoprocol [PMID 14557274]; methoxychlor [PMID 15205390]; mono(2-ethylhexyl) phthalate [PMID 27071666]; morin [PMID 14557274].
UGT1A9 controls consumption of morphine [PMID 12920162]; moxifloxacin [PMID 15769885]; mycophenolic acid [PMID 18498916, 18816295, 31742356]; naproxen [PMID 15535975]; ofloxacin [PMID 15769885]; oxazepam [PMID 12386133]; p-cresol [PMID 32421801]; paracetamol [PMID 8687483, 16023900, 16258079, 17898154]; pectolinarigenin [PMID 37797876]; physcion [PMID 24854283]; plumbagin [PMID 14557274]; propofol [PMID 12756209, 14570768, 15286053, 15769885, 15988124, 18816295 and 3 more]; prostaglandin B1 [PMID 15231852]; pterostilbene [PMID 23965644]; puerarin [PMID 22648071]; quercetin [PMID 14557274]; quinizarin [PMID 14557274]; raloxifene hydrochloride [PMID 23682072]; sarpogrelate [PMID 23704698]; scopoletin [PMID 15044611, 15802387]; tolcapone [PMID 16344532]; trans-3-hydroxycotinine [PMID 16141602]; umbelliferone [PMID 15044611]; ursodeoxycholic acid [PMID 31299240]; zearalenone [PMID 14557274].
UGT1A9 controls expression of CDK1 [PMID 24784839]; EGFR [PMID 24784839].
UGT1A9 controls production of 4-methylumbelliferone beta-D-glucuronide [PMID 31812603, 33290829]; Oxazepam glucuronide [PMID 12386133].
UGT1A9 has its expression controlled by BRCA1 [PMID 21507987]; NR1I3 [PMID 22761658]; PPARG [PMID 16197558].
UGT1A9 has its state changed by BRCA1 [PMID 21507987]; CXCL8 [PMID 21507987, 28238931]; CYP2C9 [PMID 25393417, 25986145]; HSPA1A [PMID 21507987, 31730894]; VKORC1 [PMID 25393417, 25986145].
UGT1A9 is affected by 1-naphthylamine [PMID 14744740]; 17beta-estradiol [PMID 15378558]; 2,3,7,8-tetrachlorodibenzodioxine [PMID 10220484, 16155002, 19144771, 19474220, 19770486, 22496397 and 3 more]; 2-tert-butylhydroquinone [PMID 10220484]; 3-methylcholanthrene [PMID 19118567]; 4-methylumbelliferone [PMID 26875642]; Arsenic Trioxide [PMID 17530438]; L-ascorbic acid [PMID 17639512]; Licochalcone A [PMID 26875642]; Magnolol [PMID 26875642]; N(alpha)-methyl-L-tryptophan [PMID 31054353]; Niflumic acid [PMID 32421801]; Nor-9-carboxy-delta9-THC [PMID 30521419]; Omeprazole [PMID 19118567]; Shikonin [PMID 31128210]; aflatoxin B1 [PMID 27153756]; amentoflavone [PMID 29470958]; aristolochic acid A [PMID 33212167]; benzo[a]pyrene [PMID 19770486, 20127859, 21507987, 27901495, 32417428]; beta-naphthoflavone [PMID 17917264, 19118567, 19144771]; bisphenol A [PMID 24214726]; caffeic acid [PMID 35868516]; chenodeoxycholic acid [PMID 27174168]; chlorogenic acid [PMID 35868516]; ciglitazone [PMID 16197558].
UGT1A9 is affected by cisplatin [PMID 27392435]; diclofenac [PMID 33290829]; dimethyl sulfoxide [PMID 12843640]; galangin [PMID 35063619]; kaempferol [PMID 35063619]; mangiferin [PMID 22815239]; methotrexate [PMID 20854796]; morin [PMID 35063619]; myricetin [PMID 35063619]; obeticholic acid [PMID 27939613]; opicapone [PMID 35810997]; p-cresol [PMID 31742356]; paracetamol [PMID 29067470, 33387578]; pectolinarigenin; phloretin [PMID 35868516]; phlorizin [PMID 35868516]; pregnenolone 16alpha-carbonitrile [PMID 16155002, 19144771, 22496397]; procyanidin B2 [PMID 35868516]; propofol [PMID 15378558]; pterostilbene [PMID 31812603]; quercetin [PMID 17639512, 35063619]; rifampicin [PMID 25070100]; silibinin [PMID 15155549]; triclocarban [PMID 22761658]; valproic acid [PMID 29501571].
UGT1A9 is affected by warfarin [PMID 25393417].
UGT1A9 is in a complex with ARNT; BRCA1.